Candidate Homo sapiens genes, from OCR of the figure and alias matching: CDX2, NFKB1, IKBKB

Caption: Schematic demonstrating mechanism whereby refluxed acid and bile salts cause NF-κB pathway activation resulting in CDX2 expression in oesophageal squamous cells of patients with Barrett's oesophagus. Refluxed acid and bile salts stimulate NADPH oxidase to generate H2O2, which activates IKKβ, which in turn activates the IκB-NF-κB-PKAc complex through phosphorylation of IκB. This leads to the degradation of IκB, which releases the p50/p65 heterodimer. PKAc in the activated IκB-NF-κB-PKAc complex phosphorylates p65, inducing further formation of p50/p65 heterodimers, which translocate to the nucleus to stimulate transcription of NF-κB p50 target genes (e.g.CDX2) that might play a role in columnar metaplasia. By blocking the activity of IKKβ, aspirin can stop NF-κB signaling and CDX2 expression. Thus, aspirin might protect against the development of Barrett's oesophagus in GORD patients whose squamous epithelium is predisposed to heal reflux esophagitis through metaplasia rather than squamous cell regeneration.
Paper: Aspirin Prevents NF-κB Activation and CDX2 Expression Stimulated by Acid and Bile Salts in Oesophageal Squamous Cells of Barrett's Oesophagus Patients. Xiaofang Huo, et al. Gut. ;67(4):606-615. PMC5656558, Figure 7
Pathway figure: Schematic demonstrating mechanism whereby refluxed acid and bile salts cause NFKB pathway activation resulting in CDX2 expression in oesophageal squamous cells of patients with Barrett's oesophagus
